MNXR129872: reaction in the MetaNetX namespace

Reaction: 2-Aminobenzoyl-KLR (MNXM162274) + SGKQ-N-(2,4-dinitrophenyl)ethylenediamine (MNXM169104) = 2-Aminobenzoyl-KLRSGKQ-N-(2,4-dinitrophenyl)ethylenediamine (MNXM165773) + H2O (WATER)
Not balanced or not checked.
Compounds:
- 2-Aminobenzoyl-KLR (MNXM162274; sabiorkM:25697)
- SGKQ-N-(2,4-dinitrophenyl)ethylenediamine (MNXM169104; sabiorkM:25700)
- 2-Aminobenzoyl-KLRSGKQ-N-(2,4-dinitrophenyl)ethylenediamine (MNXM165773; sabiorkM:25752)
- H2O (WATER; mnx:WATER), H2O, charge 0, SMILES [H]O[H]
EC numbers: 3.4.21

The same reaction in each source database:
- SABIO-RK 10606: H2O + 2-Aminobenzoyl-KLRSGKQ-N-(2,4-dinitrophenyl)ethylenediamine = 2-Aminobenzoyl-KLR + SGKQ-N-(2,4-dinitrophenyl)ethylenediamine
